MetaCyc pathway: aspirin triggered resolvin E biosynthesis

5 reactions in ModelSEED biochemistry, ordered through shared intermediates.

1. rxn43108 | unnamed reaction | H2O + CPD-17282 <=> 2 H+ + Eicosapentaenoic acid + RH
2. rxn40836 | unnamed reaction | O2 + Eicosapentaenoic acid + Donor-H2 <=> H2O + 18R-HEPE + Acceptor
3. rxn43088 | unnamed reaction | O2 + 18R-HEPE => 5S-Hydroperoxy-18R-HEPE
4. rxn43191 | unnamed reaction | 5S-Hydroperoxy-18R-HEPE + Donor-H2 <=> H2O + Resolvin E2 + Acceptor
5. rxn45378 | unnamed reaction | O2 + 5S-Hydroperoxy-18R-HEPE + 2 Donor-H2 <=> 2 H2O + Resolvin E1 + 2 Acceptor

Classes: Hormone Biosynthesis